Pathway figure: TRAF6 and its related signaling pathways play an important role in leukemia
Paper: The structure and functions of TRAF families and recent advances of TRAFs in leukemia. Le Gao, et al. Front Oncol. 2026 Feb 25;16(NA). PMC12975478, F3
Automatic matches of the figure's words to Homo sapiens gene names (unchecked): TRAF6, GCA, ULK1, IRAK1, IRAK4, ATM, PARP1, MCL1, MYC

Caption: TRAF6 and its related signaling pathways play an important role in leukemia. TRAF6 regulates leukemia pathogenesis through multiple context-dependent mechanisms. (A) In CML, GCA promotes TRAF6-mediated ULK1 ubiquitination, driving autophagy and imatinib resistance. (B) In ALL, DNA damage activates the ATM-TRAF6-NF-κB pathway, promoting chemoresistance through cytokine expression. Radiation-induced PARP1 reduction enhances TRAF6-NF-κB signaling, decreasing apoptosis. In T-ALL, IRAK1/4 activates TRAF6, which K63-ubiquitinates MCL1, stabilizing this anti-apoptotic protein. (C) In CLL, LPS stimulation reduces miR-146a, elevating TRAF6 and IRAK1 to trigger inflammatory responses and increase infection susceptibility. (D) In AML, the miR-146a/TRAF6/NF-κB axis is central: miR-146a suppresses TRAF6 expression, while low miR-146a (as in del(5q) AML) or high p62 activates TRAF6-NF-κB signaling, promoting cell survival. NPM1 mutations suppress miR-146a, enhancing TRAF6-mediated K63-ubiquitination of ULK1 to drive autophagy. C-miR-146a conjugates therapeutically target this axis. TRAF6 also exhibits tumor-suppressive functions by antagonizing MYC acetylation in CHIP-associated contexts, while LPS/TLR-4 signaling modulates TRAF6 effects on PI3K/AKT in FLT3-ITD+ cells. HDAC inhibitors (FK228) induce apoptosis via TNF-α/TRAF6 upregulation
